A KEGG ortholog group

Functional classification
  KEGG Orthology (KO) > Brite Hierarchies > Protein families: metabolism > Polyketide biosynthesis proteins
  Polyketide biosynthesis proteins > Nonribosomal peptide synthetase (NRPS) > Linear NRPS > Cyanopeptolin synthetase

Name of this ortholog: cyanopeptolin synthetase 2
KEGG ortholog K28589
Symbol: mcnB

Cross-references
  COG: COG1020

References
  Tooming-Klunderud A et al. Structural analysis of a non-ribosomal halogenated cyclic peptide and its putative operon from Microcystis: implications for evolution of cyanopeptolins. Microbiology (Reading) 153:1382-1393 (2007) PMID:17464052
